# hsr1 regulon

Organism: Schizosaccharomyces pombe
Source: Gene Ontology annotations (PomBase)

Targets (82):
- SPOM_SPAC1039.02 (SPAC1039.02), phosphoprotein phosphatase: target of RNA polymerase II cis-regulatory region sequence-specific DNA binding, high-throughput direct assay, PMID 40015273
- pma1 (SPAC1071.10c), P3-type proton ATPase Pma1: target of RNA polymerase II cis-regulatory region sequence-specific DNA binding, high-throughput direct assay, PMID 40015273
- ppk1 (SPAC110.01), serine/threonine protein kinase Ppk1: target of RNA polymerase II cis-regulatory region sequence-specific DNA binding, high-throughput direct assay, PMID 40015273
- SPOM_SPAC110.06 (SPAC110.06), uncharacterized protein: target of RNA polymerase II cis-regulatory region sequence-specific DNA binding, high-throughput direct assay, PMID 40015273
- SPOM_SPAC1327.01C (SPAC1327.01c), transcription factor: target of RNA polymerase II cis-regulatory region sequence-specific DNA binding, high-throughput direct assay, PMID 40015273
- SPOM_SPAC17A2.10C (SPAC17A2.10c), uncharacterized protein: target of RNA polymerase II cis-regulatory region sequence-specific DNA binding, high-throughput direct assay, PMID 40015273
- SPOM_SPAC17A2.11 (SPAC17A2.11), uncharacterized protein: target of RNA polymerase II cis-regulatory region sequence-specific DNA binding, high-throughput direct assay, PMID 40015273
- rrp1 (SPAC17A2.12), ATP-dependent DNA helicase: target of RNA polymerase II cis-regulatory region sequence-specific DNA binding, high-throughput direct assay, PMID 40015273
- pex7 (SPAC17D4.01), peroxin-7: target of RNA polymerase II cis-regulatory region sequence-specific DNA binding, high-throughput direct assay, PMID 40015273
- SPOM_SPAC1834.13 (SPAC1834.13), uncharacterized protein: target of RNA polymerase II cis-regulatory region sequence-specific DNA binding, high-throughput direct assay, PMID 40015273
- plb1 (SPAC1A6.04c), lysophospholipase 1: target of RNA polymerase II cis-regulatory region sequence-specific DNA binding, high-throughput direct assay, PMID 40015273
- SPOM_SPAC22F8.03C (SPAC22F8.03c), uncharacterized protein: target of RNA polymerase II cis-regulatory region sequence-specific DNA binding, high-throughput direct assay, PMID 40015273
- SPOM_SPAC26F1.11 (SPAC26F1.11), uncharacterized protein: target of RNA polymerase II cis-regulatory region sequence-specific DNA binding, high-throughput direct assay, PMID 40015273
- SPOM_SPAC26H5.09C (SPAC26H5.09c), gfo/idh/mocA family oxidoreductase: target of RNA polymerase II cis-regulatory region sequence-specific DNA binding, high-throughput direct assay, PMID 40015273
- SPOM_SPAC27D7.11C (SPAC27D7.11c), But2 family protein: target of RNA polymerase II cis-regulatory region sequence-specific DNA binding, high-throughput direct assay, PMID 40015273
- SPOM_SPAC2F3.07C (SPAC2F3.07c), uncharacterized protein: target of RNA polymerase II cis-regulatory region sequence-specific DNA binding, high-throughput direct assay, PMID 40015273
- sut1 (SPAC2F3.08), plasma membrane sucrose/maltose:proton symporter Sut1: target of RNA polymerase II cis-regulatory region sequence-specific DNA binding, high-throughput direct assay, PMID 40015273
- eta2 (SPAC31G5.10), RNA polymerase I termination factor, Myb family Eta2: target of RNA polymerase II cis-regulatory region sequence-specific DNA binding, high-throughput direct assay, PMID 40015273
- dbl4 (SPAC328.02), ubiquitin-protein ligase: target of RNA polymerase II cis-regulatory region sequence-specific DNA binding, high-throughput direct assay, PMID 40015273
- tps1 (SPAC328.03), alpha,alpha-trehalose-phosphate synthase (UDP-forming): target of RNA polymerase II cis-regulatory region sequence-specific DNA binding, high-throughput direct assay, PMID 40015273
- hxk2 (SPAC4F8.07c), hexokinase 2: target of RNA polymerase II cis-regulatory region sequence-specific DNA binding, high-throughput direct assay, PMID 40015273
- mug114 (SPAC4F8.08), protein mug114: target of RNA polymerase II cis-regulatory region sequence-specific DNA binding, high-throughput direct assay, PMID 40015273
- puf5 (SPAC4G8.03c), pumilio family RNA-binding protein Puf5: target of RNA polymerase II cis-regulatory region sequence-specific DNA binding, high-throughput direct assay, PMID 40015273
- mug115 (SPAC56F8.14c), protein mug115: target of RNA polymerase II cis-regulatory region sequence-specific DNA binding, high-throughput direct assay, PMID 40015273
- SPOM_SPAC56F8.15 (SPAC56F8.15), uncharacterized protein: target of RNA polymerase II cis-regulatory region sequence-specific DNA binding, high-throughput direct assay, PMID 40015273
- acp2 (SPAC631.01c), F-actin-capping protein beta subunit acp2: target of RNA polymerase II cis-regulatory region sequence-specific DNA binding, high-throughput direct assay, PMID 40015273
- bdf2 (SPAC631.02), bromodomain-containing protein: target of RNA polymerase II cis-regulatory region sequence-specific DNA binding, high-throughput direct assay, PMID 40015273
- SPOM_SPACUNK4.15 (SPACUNK4.15), 2',3'-cyclic-nucleotide 3'-phosphodiesterase: target of RNA polymerase II cis-regulatory region sequence-specific DNA binding, high-throughput direct assay, PMID 40015273
- mug153 (SPACUNK4.19), protein mug153: target of RNA polymerase II cis-regulatory region sequence-specific DNA binding, high-throughput direct assay, PMID 40015273
- pfl2 (SPAPB15E9.01c), protein Pfl2: target of RNA polymerase II cis-regulatory region sequence-specific DNA binding, high-throughput direct assay, PMID 40015273
- fhn1 (SPBC1685.13), eisosome assembly protein Fhn1: target of RNA polymerase II cis-regulatory region sequence-specific DNA binding, high-throughput direct assay, PMID 40015273
- eno101 (SPBC1815.01), enolase: target of RNA polymerase II cis-regulatory region sequence-specific DNA binding, high-throughput direct assay, PMID 40015273
- SPOM_SPBC19C7.04C (SPBC19C7.04c), uncharacterized protein: target of RNA polymerase II cis-regulatory region sequence-specific DNA binding, high-throughput direct assay, PMID 40015273
- atf1 (SPBC29B5.01), Atf-CREB family transcription factor Atf1: target of RNA polymerase II cis-regulatory region sequence-specific DNA binding, high-throughput direct assay, PMID 40015273
- SPOM_SPBC31A8.02 (SPBC31A8.02), pseudo: target of RNA polymerase II cis-regulatory region sequence-specific DNA binding, high-throughput direct assay, PMID 40015273
- tdh1 (SPBC32F12.11), glyceraldehyde-3-phosphate dehydrogenase Tdh1: target of RNA polymerase II cis-regulatory region sequence-specific DNA binding, high-throughput direct assay, PMID 40015273
- nep2 (SPBC32H8.02c), NEDD8 protease Nep2: target of RNA polymerase II cis-regulatory region sequence-specific DNA binding, high-throughput direct assay, PMID 40015273
- SPOM_SPBC32H8.15 (SPBC32H8.15), uncharacterized protein: target of RNA polymerase II cis-regulatory region sequence-specific DNA binding, high-throughput direct assay, PMID 40015273
- SPOM_SPBC36.02C (SPBC36.02c), spermidine family transporter: target of RNA polymerase II cis-regulatory region sequence-specific DNA binding, high-throughput direct assay, PMID 40015273
- but2 (SPBC3D6.02), But2 family protein But2: target of RNA polymerase II cis-regulatory region sequence-specific DNA binding, high-throughput direct assay, PMID 40015273
- SPOM_SPCC1235.01 (SPCC1235.01), uncharacterized protein: target of RNA polymerase II cis-regulatory region sequence-specific DNA binding, high-throughput direct assay, PMID 40015273
- sap1 (SPCC1672.02c), switch-activating protein Sap1: target of RNA polymerase II cis-regulatory region sequence-specific DNA binding, high-throughput direct assay, PMID 40015273
- ssa2 (SPCC1739.13), heat shock protein Ssa2: target of RNA polymerase II cis-regulatory region sequence-specific DNA binding, high-throughput direct assay, PMID 40015273
- SPOM_SPCC417.15 (SPCC417.15), uncharacterized protein: target of RNA polymerase II cis-regulatory region sequence-specific DNA binding, high-throughput direct assay, PMID 40015273
- SPOM_SPCC417.16 (SPCC417.16), NADH:ubiquinone reductase complex subunit: target of RNA polymerase II cis-regulatory region sequence-specific DNA binding, high-throughput direct assay, PMID 40015273
- SPOM_SPCC576.17C (SPCC576.17c), pyridoxamine/pyridoxine/pyridoxal transmembrane transporter: target of RNA polymerase II cis-regulatory region sequence-specific DNA binding, high-throughput direct assay, PMID 40015273
- duc1 (SPCC594.01), protein duc1: target of RNA polymerase II cis-regulatory region sequence-specific DNA binding, high-throughput direct assay, PMID 40015273
- SPOM_SPCC794.04C (SPCC794.04c), transporter: target of RNA polymerase II cis-regulatory region sequence-specific DNA binding, high-throughput direct assay, PMID 40015273
- SPOM_SPCC794.16 (SPCC794.16), uncharacterized protein: target of RNA polymerase II cis-regulatory region sequence-specific DNA binding, high-throughput direct assay, PMID 40015273
- SPOM_SPNCRNA.100 (SPNCRNA.100), ncRNA: target of RNA polymerase II cis-regulatory region sequence-specific DNA binding, high-throughput direct assay, PMID 40015273
- SPOM_SPNCRNA.1054 (SPNCRNA.1054), ncRNA: target of RNA polymerase II cis-regulatory region sequence-specific DNA binding, high-throughput direct assay, PMID 40015273
- SPOM_SPNCRNA.1116 (SPNCRNA.1116), ncRNA: target of RNA polymerase II cis-regulatory region sequence-specific DNA binding, high-throughput direct assay, PMID 40015273
- SPOM_SPNCRNA.1133 (SPNCRNA.1133), ncRNA: target of RNA polymerase II cis-regulatory region sequence-specific DNA binding, high-throughput direct assay, PMID 40015273
- SPOM_SPNCRNA.1165 (SPNCRNA.1165), ncRNA: target of RNA polymerase II cis-regulatory region sequence-specific DNA binding, high-throughput direct assay, PMID 40015273
- SPOM_SPNCRNA.1218 (SPNCRNA.1218), ncRNA: target of RNA polymerase II cis-regulatory region sequence-specific DNA binding, high-throughput direct assay, PMID 40015273
- SPOM_SPNCRNA.1389 (SPNCRNA.1389), ncRNA: target of RNA polymerase II cis-regulatory region sequence-specific DNA binding, high-throughput direct assay, PMID 40015273
- SPOM_SPNCRNA.1390 (SPNCRNA.1390), ncRNA: target of RNA polymerase II cis-regulatory region sequence-specific DNA binding, high-throughput direct assay, PMID 40015273
- SPOM_SPNCRNA.1425 (SPNCRNA.1425), ncRNA: target of RNA polymerase II cis-regulatory region sequence-specific DNA binding, high-throughput direct assay, PMID 40015273
- SPOM_SPNCRNA.1441 (SPNCRNA.1441), ncRNA: target of RNA polymerase II cis-regulatory region sequence-specific DNA binding, high-throughput direct assay, PMID 40015273
- SPOM_SPNCRNA.1460 (SPNCRNA.1460), ncRNA: target of RNA polymerase II cis-regulatory region sequence-specific DNA binding, high-throughput direct assay, PMID 40015273
- SPOM_SPNCRNA.1553 (SPNCRNA.1553), ncRNA: target of RNA polymerase II cis-regulatory region sequence-specific DNA binding, high-throughput direct assay, PMID 40015273
- SPOM_SPNCRNA.1554 (SPNCRNA.1554), ncRNA: target of RNA polymerase II cis-regulatory region sequence-specific DNA binding, high-throughput direct assay, PMID 40015273
- SPOM_SPNCRNA.1645 (SPNCRNA.1645), ncRNA: target of RNA polymerase II cis-regulatory region sequence-specific DNA binding, high-throughput direct assay, PMID 40015273
- SPOM_SPNCRNA.200 (SPNCRNA.200), ncRNA: target of RNA polymerase II cis-regulatory region sequence-specific DNA binding, high-throughput direct assay, PMID 40015273
- SPOM_SPNCRNA.253 (SPNCRNA.253), ncRNA: target of RNA polymerase II cis-regulatory region sequence-specific DNA binding, high-throughput direct assay, PMID 40015273
- prl26 (SPNCRNA.26), ncRNA: target of RNA polymerase II cis-regulatory region sequence-specific DNA binding, high-throughput direct assay, PMID 40015273
- prl32 (SPNCRNA.32), ncRNA: target of RNA polymerase II cis-regulatory region sequence-specific DNA binding, high-throughput direct assay, PMID 40015273
- SPOM_SPNCRNA.466 (SPNCRNA.466), ncRNA: target of RNA polymerase II cis-regulatory region sequence-specific DNA binding, high-throughput direct assay, PMID 40015273
- SPOM_SPNCRNA.529 (SPNCRNA.529), ncRNA: target of RNA polymerase II cis-regulatory region sequence-specific DNA binding, high-throughput direct assay, PMID 40015273
- SPNCRNA.5824: target of RNA polymerase II cis-regulatory region sequence-specific DNA binding, high-throughput direct assay, PMID 40015273
- SPOM_SPNCRNA.626 (SPNCRNA.626), ncRNA: target of RNA polymerase II cis-regulatory region sequence-specific DNA binding, high-throughput direct assay, PMID 40015273
- SPOM_SPNCRNA.628 (SPNCRNA.628), ncRNA: target of RNA polymerase II cis-regulatory region sequence-specific DNA binding, high-throughput direct assay, PMID 40015273
- SPOM_SPNCRNA.679 (SPNCRNA.679), ncRNA: target of RNA polymerase II cis-regulatory region sequence-specific DNA binding, high-throughput direct assay, PMID 40015273
- SPOM_SPNCRNA.872 (SPNCRNA.872), ncRNA: target of RNA polymerase II cis-regulatory region sequence-specific DNA binding, high-throughput direct assay, PMID 40015273
- SPOM_SPNCRNA.873 (SPNCRNA.873), ncRNA: target of RNA polymerase II cis-regulatory region sequence-specific DNA binding, high-throughput direct assay, PMID 40015273
- SPOM_SPNCRNA.917 (SPNCRNA.917), ncRNA: target of RNA polymerase II cis-regulatory region sequence-specific DNA binding, high-throughput direct assay, PMID 40015273
- SPOM_SPNCRNA.92 (SPNCRNA.92), ncRNA: target of RNA polymerase II cis-regulatory region sequence-specific DNA binding, high-throughput direct assay, PMID 40015273
- SPOM_SPNCRNA.93 (SPNCRNA.93), ncRNA: target of RNA polymerase II cis-regulatory region sequence-specific DNA binding, high-throughput direct assay, PMID 40015273
- SPOM_SPNCRNA.954 (SPNCRNA.954), ncRNA: target of RNA polymerase II cis-regulatory region sequence-specific DNA binding, high-throughput direct assay, PMID 40015273
- SPOM_SPNCRNA.963 (SPNCRNA.963), ncRNA: target of RNA polymerase II cis-regulatory region sequence-specific DNA binding, high-throughput direct assay, PMID 40015273
- SPOM_SPNCRNA.995 (SPNCRNA.995), ncRNA: target of RNA polymerase II cis-regulatory region sequence-specific DNA binding, high-throughput direct assay, PMID 40015273
- SPOM_SPNCRNA.996 (SPNCRNA.996), ncRNA: target of RNA polymerase II cis-regulatory region sequence-specific DNA binding, high-throughput direct assay, PMID 40015273

Regulator gene: SPAC3H1.11, DNA-binding transcription factor Hsr1
